EC 3.1.15.1: venom exonuclease (BRENDA) (part 1 of 2)
Reaction: Exonucleolytic cleavage in the 3'- to 5'- direction to yield nucleoside 5'-phosphates
Class: Hydrolases > Acting on ester bonds > Exonucleases that are active with either ribo- or deoxyribonucleic acids and produce 5'-phosphomonoesters
Synonyms: venom phosphodiesterase, 5'-exonuclease, alkaline phosphodiesterase, autotaxin, Crotalus adamenteus venom exonuclease, posphodiesterase I, 5'-nucleotide phosphodiesterase, snake venom phosphodiesterase, SVPD, snake venom phosphodiesterase I, snake venom phosphodiesterase-I, SVPDE, 3'-exonuclease, PDE, TS-PDE, venom phosphodiesterase I, PDE-I, venom exonuclease I, venom PDE-I, SVP, VLPDE
KEGG pathways: Biosynthesis of secondary metabolites; Purine metabolism

Protein in Crotalus adamanteus: Eastern diamondback rattlesnake [Pollack 1983, Dolapchiev 1980a, Dolapchiev 1981, Dolapchiev 1980b, Oka 1978, Ogilvie 1976, Philipps 1975, Eckstein 1974, Petrovaa 1975, Stulberg 1974, Sulkowski 1974, Sulkowski 1971, Richards 1969, Hadjiolov 1967, Dolapchiev 1974, Richards 1967, Laskowski 1966]; studied in [Stoynov 1997, Akamatsu 2007, Honcharenko 2007, Choudhary 2006, Huo 2007, Hikishima 2006, Akai 2006, Mostafa 2006, Watts 2009]; overview of occurrence of phosphodiesterase in venom [Aird 2005]
Substrates and products in Crotalus adamanteus: adenosine 5'-O-phosphorothioate-O-p-nitrophenyl ester + H2O -> adenosine-5'-O-phosphorothioate + p-nitrophenol [Dolapchiev 1980b]; dinucleotides + H2O -> ? [Dolapchiev 1980b]; uridine oligonucleotides + H2O -> ? [Dolapchiev 1980b]; polynucleotide + H2O -> 5'-nucleotides (no hydrolysis of nuceotides in syn configuration) [Ogilvie 1976]; polynucleotide + H2O -> 5'-nucleotides (tRNA) [Petrovaa 1975, Stulberg 1974]; dinucleotides with 3'-phosphoryl terminus + H2O -> nucleosides + 3',5'-diphosphonucleotides [Richards 1969]; oligonucleotides with 3'-phosphoryl terminus + H2O -> nucleosides + 3',5'-diphosphonucleotides [Richards 1969]; polynucleotide + H2O -> 5'-nucleotides (rRNA) [Hadjiolov 1967]; dinucleotide monophosphates + H2O -> nucleoside + nucleoside 5'-monophosphate (with 2'-5', 3'-5', or 5'-5' linkages) [Richards 1967]; methyl esters of arabinose 5'-phosphate + H2O -> ? [Richards 1967]; phenyl esters of arabinose 5'-phosphate + H2O -> ? [Richards 1967]; polynucleotide + H2O -> 5'-nucleotides (single-strandes DNA) [Stoynov 1997]; bis-p-nitrophenyl phosphate + H2O -> ? [Laskowski 1966]; p-nitrophenylthymidine-5'-phosphate + H2O -> 5'-TMP + p-nitrophenol (requirement of 3'-hydroxyl group) [Laskowski 1966]; 3' strand-break termini can be digested by SVPD. Strand-break termini can be recognized directly and digested by SVPD without calf intestine alkaline phosphatase pretreatment, whereas other termini cannot be digested by SVPD without calf intestine alkaline phosphatase pretreatment [Akamatsu 2007]; p-nitrophenyl thymidine 5'-phosphate + H2O -> 5'-TMP + p-nitrophenol [Akamatsu 2007]; 5'-(dCTTCA-(2'-azetidine)T-TTTTTCTTC)-3' + H2O -> ? (azetidine-T modified antisense oligonucleotide 11 degradation goes faster with respect to the antisense oligonucleotides 2-5) [Honcharenko 2007]; 5'-(dCTTCA-(2'-N-4'-C-ethylene-bridged)T-TTTTTCTTC)-3' + H2O -> ? (2'-N,4'-C-ethylene-bridged nucleic acid thymidine modified antisense oligonucleotide 5 still remains undegraded to certain extent) [Honcharenko 2007]; 5'-(dCTTCA-(2'-O-(2-methoxy)ethyl)T-TTTTTCTTC)-3' + H2O -> ? (for 2'-O-methyl-T modified antisense oligonucleotide 7 degradation goes faster with respect to the antisense oligonucleotides 2-5) [Honcharenko 2007]; 5'-(dCTTCA-(2'-O-methyl)T-TTTTTCTTC)-3' + H2O -> ? (for 2'-O-methyl-T modified antisense oligonucleotide 6 degradation goes faster with respect to the antisense oligonucleotides 2-5) [Honcharenko 2007]; 5'-(dCTTCA-(2'-oxetane)T-TTTTTCTTC)-3' + H2O -> ? [Honcharenko 2007]
Substrates and products in Crotalus adamanteus: 5'-(dCTTCATT-(2'-azetidine)T-TTTCTTC)-3' + H2O -> ? (azetidine-T modified antisense oligonucleotide 10 degradation goes faster with respect to the antisense oligonucleotides 2-5) [Honcharenko 2007]; 5'-(dCTTCATT-(2'-N-4'-C-ethylene-bridged)T-TTTCTTC)-3' + H2O -> ? (2'-N,4'-C-ethylene-bridged nucleic acid thymidine modified antisense oligonucleotide 4 still remains undegraded to certain extent) [Honcharenko 2007]; 5'-(dCTTCATTTT-(2'-azetidine)T-TCTTC)-3' + H2O -> ? (azetidine-T modified antisense oligonucleotide 8 degradation goes faster with respect to the antisense oligonucleotides 2-5) [Honcharenko 2007]; 5'-(dCTTCATTTT-(2'-N-4'-C-ethylene-bridged)T-TCTTC)-3' + H2O -> ? (2'-N,4'-C-ethylene-bridged nucleic acid thymidine modified antisense oligonucleotide 3 still remains undegraded to certain extent) [Honcharenko 2007]; 5'-(dCTTCATTTTTTC-(2'-azetidine)T-TC)-3' + H2O -> ? (azetidine-T modified antisense oligonucleotide 8 still remains undegraded to certain extent) [Honcharenko 2007]; 5'-(dCTTCATTTTTTC-(2'-N-4'-C-ethylene-bridged)T-TC)-3' + H2O -> ? (2'-N,4'-C-ethylene-bridged nucleic acid thymidine modified antisense oligonucleotide 2 still remains undegraded to certain extent) [Honcharenko 2007]; 5'-(dCTTCATTTTTTCTTC)-3' + H2O -> ? (unmodified antisense oligonucleotide 1 is completely degraded after 30 min) [Honcharenko 2007]; oligodeoxynucleotides containing 1,8-naphthyridine C-nucleoside and imidazo[5',4':4,5]pyrido[2,3-d]pyrimidine nucleoside at the terminal positions are 6-40times more resistant than natural DNA to SVPD digestion despite possessing a natural phosphodiester linkage [Hikishima 2006]; digests 70-kDa protein of the clinical Helicobacter pylori isolate OMH4 and 55-kDa and 45-kDa proteins of human gastric carcinoma, releases only AMP [Akai 2006]
Metals and ions in Crotalus adamanteus: Zn2+ (1.07 mol per mol of enzyme) [Pollack 1983]; Ca2+ (necessary for binding of substrate) [Dolapchiev 1980a]; Mg2+ (necessary for binding of substrate) [Dolapchiev 1980a]; Zn2+ (Zn2+ necessary for catalysis) [Dolapchiev 1980a]; Mg2+ [Philipps 1975]
Inhibitors (-) in Crotalus adamanteus: 1,10-phenanthroline [Pollack 1983]; 8-Hydroxy-5-quinoline sulfonic acid [Pollack 1983]; dipicolinic acid [Pollack 1983]; EDTA [Pollack 1983]; L-cysteine [Pollack 1983]; thioglycolic acid [Pollack 1983]; Borate [Richards 1969]; polyclonal antibodies [Stoynov 1997]; dimerized thymine [Laskowski 1966]; calf intestine alkaline phosphatase-independent SVPD termini are piperidine resistant [Akamatsu 2007]; 4-hydroxy-3-[(4-hydroxy-2-oxo-2H-chromen-3-yl)((E)-2-phenylethenyl)methyl]-2H-chromen-2-one [Choudhary 2006]; 4-hydroxy-3-[(4-hydroxy-2-oxo-2H-chromen-3-yl)(1H-indol-2-yl)methyl]-2H-chromen-2-one [Choudhary 2006]; 4-hydroxy-3-[(4-hydroxy-2-oxo-2H-chromen-3-yl)(1H-pyrol-2-yl)methyl]-2H-chromen-2-one [Choudhary 2006]; 4-hydroxy-3-[(4-hydroxy-2-oxo-2H-chromen-3-yl)(2-bromophenyl)methyl]-2H-chromen-2-one [Choudhary 2006]; 4-hydroxy-3-[(4-hydroxy-2-oxo-2H-chromen-3-yl)(2-chlorophenyl)methyl]-2H-chromen-2-one [Choudhary 2006]; 4-hydroxy-3-[(4-hydroxy-2-oxo-2H-chromen-3-yl)(2-methoxyphenyl)methyl]-2H-chromen-2-one [Choudhary 2006]; 4-hydroxy-3-[(4-hydroxy-2-oxo-2H-chromen-3-yl)(2-pyridinyl)methyl]-2H-chromen-2-one [Choudhary 2006]; 4-hydroxy-3-[(4-hydroxy-2-oxo-2H-chromen-3-yl)(2-thienyl)methyl]-2H-chromen-2-one [Choudhary 2006]; 4-hydroxy-3-[(4-hydroxy-2-oxo-2H-chromen-3-yl)(3,4,5-trimethoxyphenyl)methyl]-2H-chromen-2-one [Choudhary 2006]; 4-hydroxy-3-[(4-hydroxy-2-oxo-2H-chromen-3-yl)(3,4-dimethoxyphenyl) methyl]-2H-chromen-2-one [Choudhary 2006]; 4-hydroxy-3-[(4-hydroxy-2-oxo-2H-chromen-3-yl)(3-aminophenyl)methyl]-2H-chromen-2-one [Choudhary 2006]; 4-hydroxy-3-[(4-hydroxy-2-oxo-2H-chromen-3-yl)(3-chlorophenyl)methyl]-2H-chromen-2-one [Choudhary 2006]; 4-hydroxy-3-[(4-hydroxy-2-oxo-2H-chromen-3-yl)(3-ethoxyphenyl)methyl]-2H-chromen-2-one [Choudhary 2006]; 4-hydroxy-3-[(4-hydroxy-2-oxo-2H-chromen-3-yl)(3-hydroxyphenyl)methyl]-2H-chromen-2-one [Choudhary 2006]; 4-hydroxy-3-[(4-hydroxy-2-oxo-2H-chromen-3-yl)(3-methoxyphenyl)methyl]-2H-chromen-2-one [Choudhary 2006]; 4-hydroxy-3-[(4-hydroxy-2-oxo-2H-chromen-3-yl)(3-nitrophenyl)methyl]-2H-chromen-2-one [Choudhary 2006]; 4-hydroxy-3-[(4-hydroxy-2-oxo-2H-chromen-3-yl)(3-pyridinyl)methyl]-2H-chromen-2-one [Choudhary 2006]; 4-hydroxy-3-[(4-hydroxy-2-oxo-2H-chromen-3-yl)(3-thienyl)methyl]-2H-chromen-2-one [Choudhary 2006]; 4-hydroxy-3-[(4-hydroxy-2-oxo-2H-chromen-3-yl)(4-hydroxy-3-ethoxyphenyl) methyl]-2H-chromen-2-one [Choudhary 2006]; 4-hydroxy-3-[(4-hydroxy-2-oxo-2H-chromen-3-yl)(4-isopropylphenyl)methyl]-2H-chromen-2-one [Choudhary 2006]
Inhibitors (-) in Crotalus adamanteus: 4-hydroxy-3-[(4-hydroxy-2-oxo-2H-chromen-3-yl)(4-methoxyphenyl)methyl]-2H-chromen-2-one [Choudhary 2006]; 4-hydroxy-3-[(4-hydroxy-2-oxo-2H-chromen-3-yl)(4-N,N-dimethylaminophenyl) methyl]-2H-chromen-2-one [Choudhary 2006]; 4-hydroxy-3-[(4-hydroxy-2-oxo-2H-chromen-3-yl)(4-nitrophenyl)methyl]-2H-chromen-2-one [Choudhary 2006]; 4-hydroxy-3-[(4-hydroxy-2-oxo-2H-chromen-3-yl)(4-pyridinyl)methyl]-2H-chromen-2-one [Choudhary 2006]; 4-hydroxy-3-[(4-hydroxy-2-oxo-2H-chromen-3-yl)ethyl]-2H-chromen-2-one [Choudhary 2006]; 4-hydroxy-3-[(4-hydroxy-2-oxo-2H-chromen-3-yl)methyl]-2H-chromen-2-one [Choudhary 2006]; benzoyl salireposide (shows strong inhibitory activity) [Huo 2007]; salireposide (shows moderate inhibitory activity) [Huo 2007]; symplomoside (shows weak inhibitory activity) [Huo 2007]; symploracemoside (shows moderate inhibitory activity) [Huo 2007]; quinovic acid-3-O-alpha-L-rhamnopyranoside (significant inhibitory activity against the enzyme) [Mostafa 2006]; quinovic acid-3-O-beta-D-fucopyranoside (significant inhibitory activity against the enzyme) [Mostafa 2006]; quinovic acid-3-O-beta-D-glucopyranosyl (1-> 4)-beta-D-fucopyranoside (significant inhibitory activity against the enzyme) [Mostafa 2006]
Ki in Crotalus adamanteus: 0.008 mM for 4-hydroxy-3-[(4-hydroxy-2-oxo-2H-chromen-3-yl)methyl]-2H-chromen-2-one [Choudhary 2006]; 0.0125 mM for 4-hydroxy-3-[(4-hydroxy-2-oxo-2H-chromen-3-yl)(3-hydroxyphenyl)methyl]-2H-chromen-2-one [Choudhary 2006]; 0.0545 mM for 4-hydroxy-3-[(4-hydroxy-2-oxo-2H-chromen-3-yl)(1H-pyrol-2-yl)methyl]-2H-chromen-2-one [Choudhary 2006]; 0.0545 mM for 4-hydroxy-3-[(4-hydroxy-2-oxo-2H-chromen-3-yl)(3,4-dimethoxyphenyl)methyl]-2H-chromen-2-one [Choudhary 2006]; 0.075 mM for 4-hydroxy-3-[(4-hydroxy-2-oxo-2H-chromen-3-yl)(4-N,N-dimethylaminophenyl)methyl]-2H-chromen-2-one [Choudhary 2006]; 0.125 mM for 4-hydroxy-3-[(4-hydroxy-2-oxo-2H-chromen-3-yl)(4-hydroxy-3-ethoxyphenyl)methyl]-2H-chromen-2-one [Choudhary 2006]; 0.15 mM for 4-hydroxy-3-[(4-hydroxy-2-oxo-2H-chromen-3-yl)(4-pyridinyl)methyl]-2H-chromen-2-one [Choudhary 2006]; 0.15 mM for 4-hydroxy-3-[(4-hydroxy-2-oxo-2H-chromen-3-yl)(3-pyridinyl)methyl]-2H-chromen-2-one [Choudhary 2006]; 0.225 mM for 4-hydroxy-3-[(4-hydroxy-2-oxo-2H-chromen-3-yl)(3-ethoxyphenyl)methyl]-2H-chromen-2-one [Choudhary 2006]; 0.225 mM for 4-hydroxy-3-[(4-hydroxy-2-oxo-2H-chromen-3-yl)(3,4,5-trimethoxyphenyl)methyl]-2H-chromen-2-one [Choudhary 2006]; 0.35 mM for 4-hydroxy-3-[(4-hydroxy-2-oxo-2H-chromen-3-yl)(3-nitrophenyl)methyl]-2H-chromen-2-one [Choudhary 2006]; 0.35 mM for 4-hydroxy-3-[(4-hydroxy-2-oxo-2H-chromen-3-yl)(3-chlorophenyl)methyl]-2H-chromen-2-one [Choudhary 2006]; 0.35 mM for 4-hydroxy-3-[(4-hydroxy-2-oxo-2H-chromen-3-yl)(2-thienyl)methyl]-2H-chromen-2-one [Choudhary 2006]; 0.375 mM for 4-hydroxy-3-[(4-hydroxy-2-oxo-2H-chromen-3-yl)ethyl]-2H-chromen-2-one [Choudhary 2006]; 0.45 mM for 4-hydroxy-3-[(4-hydroxy-2-oxo-2H-chromen-3-yl)(2-chlorophenyl)methyl]-2H-chromen-2-one [Choudhary 2006]; 0.45 mM for 4-hydroxy-3-[(4-hydroxy-2-oxo-2H-chromen-3-yl)(3-thienyl)methyl]-2H-chromen-2-one [Choudhary 2006]; 0.475 mM for 4-hydroxy-3-[(4-hydroxy-2-oxo-2H-chromen-3-yl)(2-bromophenyl) methyl]-2H-chromen-2-one [Choudhary 2006]; 0.5 mM for 4-hydroxy-3-[(4-hydroxy-2-oxo-2H-chromen-3-yl)(3-aminophenyl)methyl]-2H-chromen-2-one [Choudhary 2006]; 0.525 mM for 4-hydroxy-3-[(4-hydroxy-2-oxo-2H-chromen-3-yl)((E)-2-phenylethenyl)methyl]-2H-chromen-2-one [Choudhary 2006]; 0.9 mM for 4-hydroxy-3-[(4-hydroxy-2-oxo-2H-chromen-3-yl)(4-pyridinyl)methyl]-2H-chromen-2-one [Choudhary 2006]; 0.9 mM for 4-hydroxy-3-[(4-hydroxy-2-oxo-2H-chromen-3-yl)(3-methoxyphenyl)methyl]-2H-chromen-2-one [Choudhary 2006]; 1.05 mM for 4-hydroxy-3-[(4-hydroxy-2-oxo-2H-chromen-3-yl)(1H-indol-2-yl)methyl]-2H-chromen-2-one [Choudhary 2006]
Ki in Crotalus adamanteus: 1.1 mM for 4-hydroxy-3-[(4-hydroxy-2-oxo-2H-chromen-3-yl)(4-methoxyphenyl)methyl]-2H-chromen-2-one [Choudhary 2006]; 1.115 mM for 4-hydroxy-3-[(4-hydroxy-2-oxo-2H-chromen-3-yl)(4-nitrophenyl)methyl]-2H-chromen-2-one [Choudhary 2006]
IC50 in Crotalus adamanteus: 0.00944 mM for 4-hydroxy-3-[(4-hydroxy-2-oxo-2H-chromen-3-yl)methyl]-2H-chromen-2-one [Choudhary 2006]; 0.01334 mM for 4-hydroxy-3-[(4-hydroxy-2-oxo-2H-chromen-3-yl)(3-hydroxyphenyl)methyl]-2H-chromen-2-one [Choudhary 2006]; 0.0613 mM for 4-hydroxy-3-[(4-hydroxy-2-oxo-2H-chromen-3-yl)(3-pyridinyl)methyl]-2H-chromen-2-one [Choudhary 2006]; 0.0685 mM for 4-hydroxy-3-[(4-hydroxy-2-oxo-2H-chromen-3-yl)(1H-pyrol-2-yl)methyl]-2H-chromen-2-one [Choudhary 2006]; 0.0731 mM for 4-hydroxy-3-[(4-hydroxy-2-oxo-2H-chromen-3-yl)(3,4-dimethoxyphenyl)methyl]-2H-chromen-2-one [Choudhary 2006]; 0.1095 mM for 4-hydroxy-3-[(4-hydroxy-2-oxo-2H-chromen-3-yl)(4-N,N-dimethylaminophenyl)methyl]-2H-chromen-2-one [Choudhary 2006]; 0.1474 mM for 4-hydroxy-3-[(4-hydroxy-2-oxo-2H-chromen-3-yl)(4-pyridinyl)methyl]-2H-chromen-2-one [Choudhary 2006]; 0.1752 mM for 4-hydroxy-3-[(4-hydroxy-2-oxo-2H-chromen-3-yl)(4-hydroxy-3-ethoxyphenyl)methyl]-2H-chromen-2-one [Choudhary 2006]; 0.2016 mM for 4-hydroxy-3-[(4-hydroxy-2-oxo-2H-chromen-3-yl)((E)-2-phenylethenyl) methyl]-2H-chromen-2-one [Choudhary 2006]; 0.2579 mM for 4-hydroxy-3-[(4-hydroxy-2-oxo-2H-chromen-3-yl)(3-nitrophenyl)methyl]-2H-chromen-2-one [Choudhary 2006]; 0.3008 mM for 4-hydroxy-3-[(4-hydroxy-2-oxo-2H-chromen-3-yl)(3-chlorophenyl)methyl]-2H-chromen-2-one [Choudhary 2006]; 0.301 mM for 4-hydroxy-3-[(4-hydroxy-2-oxo-2H-chromen-3-yl)ethyl]-2H-chromen-2-one [Choudhary 2006]; 0.3048 mM for 4-hydroxy-3-[(4-hydroxy-2-oxo-2H-chromen-3-yl)(3-ethoxyphenyl)methyl]-2H-chromen-2-one [Choudhary 2006]; 0.382 mM for 4-hydroxy-3-[(4-hydroxy-2-oxo-2H-chromen-3-yl)(2-chlorophenyl)methyl]-2H-chromen-2-one [Choudhary 2006]; 0.4067 mM for 4-hydroxy-3-[(4-hydroxy-2-oxo-2H-chromen-3-yl)(3-aminophenyl)methyl]-2H-chromen-2-one [Choudhary 2006]; 0.4129 mM for 4-hydroxy-3-[(4-hydroxy-2-oxo-2H-chromen-3-yl)(1H-indol-2-yl)methyl]-2H-chromen-2-one [Choudhary 2006]; 0.4131 mM for 4-hydroxy-3-[(4-hydroxy-2-oxo-2H-chromen-3-yl)(3,4,5-trimethoxyphenyl)methyl]-2H-chromen-2-one [Choudhary 2006]; 0.4166 mM for 4-hydroxy-3-[(4-hydroxy-2-oxo-2H-chromen-3-yl)(2-bromophenyl)methyl]-2H-chromen-2-one [Choudhary 2006]; 0.4871 mM for 4-hydroxy-3-[(4-hydroxy-2-oxo-2H-chromen-3-yl)(3-methoxyphenyl)methyl]-2H-chromen-2-one [Choudhary 2006]; 0.6 mM for 4-hydroxy-3-[(4-hydroxy-2-oxo-2H-chromen-3-yl)(4-nitrophenyl)methyl]-2H-chromen-2-one [Choudhary 2006]; 0.6522 mM for 4-hydroxy-3-[(4-hydroxy-2-oxo-2H-chromen-3-yl)(4-methoxyphenyl)methyl]-2H-chromen-2-one [Choudhary 2006]
IC50 in Crotalus adamanteus: 0.654 mM for 4-hydroxy-3-[(4-hydroxy-2-oxo-2H-chromen-3-yl)(2-thienyl)methyl]-2H-chromen-2-one [Choudhary 2006]; 0.678 mM for 4-hydroxy-3-[(4-hydroxy-2-oxo-2H-chromen-3-yl)(4-pyridinyl)methyl]-2H-chromen-2-one [Choudhary 2006]; 0.753 mM for 4-hydroxy-3-[(4-hydroxy-2-oxo-2H-chromen-3-yl)(3-thienyl)methyl]-2H-chromen-2-one [Choudhary 2006]; 1 mM for 4-hydroxy-3-[(4-hydroxy-2-oxo-2H-chromen-3-yl)(2-methoxyphenyl)methyl]-2H-chromen-2-one [Choudhary 2006]; 1 mM for 4-hydroxy-3-[(4-hydroxy-2-oxo-2H-chromen-3-yl)(4-isopropylphenyl)methyl]-2H-chromen-2-one [Choudhary 2006]; 1 mM for 4-hydroxy-3-[(4-hydroxy-2-oxo-2H-chromen-3-yl)(2-pyridinyl)methyl]-2H-chromen-2-one [Choudhary 2006]; 0.171 mM for benzoyl salireposide [Huo 2007]; 0.544 mM for salireposide [Huo 2007]; 0.59 mM for symploracemoside [Huo 2007]; 0.998 mM for symplomoside [Huo 2007]
KM in Crotalus adamanteus: 0.026-0.65 mM for uridine oligonucleotides (with different degrees of polymerization) [Dolapchiev 1980b]; 0.23-1.82 mM for dinucleotides (depending on nucleobase and presence of Mg2+) [Dolapchiev 1980b]
Specific activity in Crotalus adamanteus: 10.2 µmol/min/mg [Dolapchiev 1974]; 0.044 µmol/min/mg (per mg of venom) [Aird 2005]
Source tissue in Crotalus adamanteus: venom (lyophilized powder) [Pollack 1983, Dolapchiev 1980a, Dolapchiev 1981, Dolapchiev 1980b, Oka 1978, Ogilvie 1976, Philipps 1975, Eckstein 1974, Petrovaa 1975, Stulberg 1974, Sulkowski 1974, Sulkowski 1971, Richards 1969, Hadjiolov 1967, Dolapchiev 1974, Richards 1967, Laskowski 1966]; venom [Stoynov 1997, Watts 2009]
Post-translational modification in Crotalus adamanteus: glycoprotein (neutral sugars 9.2%, amino sugars 1.9%, 10 sialic acid residues per molecule) [Dolapchiev 1980a]; lipoprotein (triacylglycerols 1.54%, cholesterol esters 1.13%) [Dolapchiev 1980a]
Subunits in Crotalus adamanteus: ? * 120000, SDS-PAGE [Oka 1978]; ? * 140000, SDS-PAGE [Stoynov 1997]
Molecular weight in Crotalus adamanteus: 120000 Da (? * 120000, SDS-PAGE) [Oka 1978]; 140000 Da (? * 140000, SDS-PAGE) [Stoynov 1997]
pH optimum in Crotalus adamanteus: 6 (substrate oligonucleotides with 3'-monophosphoryl groups) [Richards 1969]; 9 [Richards 1969]
Temperature optimum in Crotalus adamanteus: 45 °C [Philipps 1975]
Temperature range in Crotalus adamanteus: 55 °C (up to) [Philipps 1975]
Thermal stability in Crotalus adamanteus: 66 °C (up to) [Dolapchiev 1981]; unstable below [Oka 1978]; 65 °C (denaturation above) [Philipps 1975]
Stability in Crotalus adamanteus: bovine serum albumin stabilizes [Dolapchiev 1981, Oka 1978]; homologous antibody stabilizes [Dolapchiev 1981]; glycerol stabilizes [Oka 1978]; immobilization, on Concanavalinn-A-Sepharose, stabilization [Sulkowski 1974]
Storage in Crotalus adamanteus: -17°C, 0.2 M ammonium acetate buffer, pH 6.0, protein concentration less than 2 mg/ml [Dolapchiev 1981]; -7°C, dilute solutions, 7 days, 3% activity [Dolapchiev 1981]; -20°C, 0.1-0.5 mg/ml bovine serum albumin, more than 1 month [Oka 1978]; 4°C, 10 mM Mg2+, serum albumin, more than 20 months [Philipps 1975]; 0°C, diluted solutions, 2 months, 50% activity [Richards 1967]; frozen, pH 6, or pH 9, several months [Richards 1967]
Purification in Crotalus adamanteus: 70% pure [Oka 1978]; removal of 5'-nucleotidase [Sulkowski 1971]
Application in Crotalus adamanteus: medicine (some phenolic glycoside derivatives show inhibitory activity against snake venom phosphodiesterase I. Compounds are potential candidates for the therapy of snake bites) [Huo 2007]
Names used in Crotalus adamanteus: snake venom phosphodiesterase [Akamatsu 2007, Honcharenko 2007, Choudhary 2006, Hikishima 2006, Akai 2006, Watts 2009]; SVPD [Akamatsu 2007, Hikishima 2006]; 3'-exonuclease [Honcharenko 2007]; SVPDE [Honcharenko 2007, Choudhary 2006, Watts 2009]; snake venom phosphodiesterase I [Huo 2007]; snake venom phosphodiesterase-I [Mostafa 2006]

Protein in Trimeresurus stejnegeri: studied in [Dhananjaya 2010, Peng 2013]
Natural substrates and products in Trimeresurus stejnegeri: the enzyme also exhibits DNase activity [Dhananjaya 2010]
Substrates and products in Trimeresurus stejnegeri: ADP + H2O -> ? [Dhananjaya 2010]; ATP + H2O -> ? [Dhananjaya 2010]; the purified enzyme TS-PDE exhibits exonuclease activity with a broad phosphodiesterase substrate range with the descending order of specificity: nicotinamide guanine dinucleotide, ATP, nicotinamide adenine dinucleotide, ADP [Dhananjaya 2010]; nicotinamide adenine dinucleotide + H2O -> ? [Dhananjaya 2010]; nicotinamide guanine dinucleotide + H2O -> ? [Dhananjaya 2010]
Metals and ions in Trimeresurus stejnegeri: Cu2+ (essential for phosphodiesterase activity of the enzyme) [Dhananjaya 2010]; Zn2+ (essential for phosphodiesterase activity of the enzyme) [Dhananjaya 2010]; Ca2+ (activates) [Peng 2013]; Co2+ (activates) [Peng 2013]; Cu2+ (required for activity, but inhibitory at 1 mM, two Cu2+ binding sites. Cu2+ ions function as a switch for its phosphodiesterase activity) [Peng 2013]; Mg2+ (activates) [Peng 2013]; Mn2+ (activates) [Peng 2013]; analysis of the effects of metal ions and small-molecule reductants on the enzyme's structure and activity, overview. Mg2+, Mn2+, Ni2+, Co2+ and Ca2+ can partiallyy substitute for Cu2+ and Zn2+ [Peng 2013]; Ni2+ (activates) [Peng 2013]; Zn2+ (required for activity, one Zn2+ binding site) [Peng 2013]
Inhibitors (-) in Trimeresurus stejnegeri: Cu2+ (required for activity, but inhibitory at 1 mM, two Cu2+ binding sites. Cu2+ ions function as a switch for its phosphodiesterase activity) [Peng 2013]; dithiothreitol (inhibits the phosphodiesterase activity of the enzyme by reducing both the Cu2+ and disulfide bonds) [Peng 2013]; glutathione (endogenous inhibitor, inhibits the phosphodiesterase activity of the enzyme by reducing both the Cu2+ and disulfide bonds) [Peng 2013]; L-ascorbate (endogenous inhibitor, inhibits the phosphodiesterase activity of the enzyme through reduction of Cu2+) [Peng 2013]; tris(2-carboxyethyl)phosphine (inhibits the phosphodiesterase activity of the enzyme by reducing both the Cu2+ and disulfide bonds) [Peng 2013]
IC50 in Trimeresurus stejnegeri: 1.48 mM for tris(2-carboxyethyl)phosphine (holo-enzyme containing Cu2+ and Zn2+, pH 7.4, 37°C) [Peng 2013]; 1.84 mM for tris(2-carboxyethyl)phosphine (enzyme containing only Zn2+, pH 7.4, 37°C) [Peng 2013]; 2.56 mM for glutathione (holo-enzyme containing Cu2+ and Zn2+, pH 7.4, 37°C) [Peng 2013]; 2.87 mM for L-ascorbate (holo-enzyme containing Cu2+ and Zn2+, pH 7.4, 37°C) [Peng 2013]; 3.45 mM for glutathione (enzyme containing only Zn2+, pH 7.4, 37°C) [Peng 2013]; 6.9 mM for dithiothreitol (holo-enzyme containing Cu2+ and Zn2+, pH 7.4, 37°C) [Peng 2013]; 8.62 mM for dithiothreitol (enzyme containing only Zn2+, pH 7.4, 37°C) [Peng 2013]
KM in Trimeresurus stejnegeri: kinetics of purified native enzyme [Dhananjaya 2010]; 0.091 mM for ADP (pH 7.4, 37°C) [Dhananjaya 2010]; 0.24 mM for nicotinamide adenine dinucleotide (pH 7.4, 37°C) [Dhananjaya 2010]; 0.29 mM for nicotinamide guanine dinucleotide (pH 7.4, 37°C) [Dhananjaya 2010]; 0.36 mM for ATP (pH 7.4, 37°C) [Dhananjaya 2010]
kcat in Trimeresurus stejnegeri: 0.23 s-1 for ADP (pH 7.4, 37°C) [Dhananjaya 2010]; 0.82 s-1 for nicotinamide adenine dinucleotide (pH 7.4, 37°C) [Dhananjaya 2010]; 2.68 s-1 for ATP (pH 7.4, 37°C) [Dhananjaya 2010]; 3.65 s-1 for nicotinamide guanine dinucleotide (pH 7.4, 37°C) [Dhananjaya 2010]
kcat/KM in Trimeresurus stejnegeri: 2.6 mM-1 s-1 for ADP (pH 7.4, 37°C) [Dhananjaya 2010]; 3.5 mM-1 s-1 for nicotinamide adenine dinucleotide (pH 7.4, 37°C) [Dhananjaya 2010]; 7.4 mM-1 s-1 for ATP (pH 7.4, 37°C) [Dhananjaya 2010]; 12.6 mM-1 s-1 for nicotinamide guanine dinucleotide (pH 7.4, 37°C) [Dhananjaya 2010]
Specific activity in Trimeresurus stejnegeri: 1.3 µmol/min/mg (purified native enzyme, substrate nicotinamide guanine dinucleotide, pH 7.4, 37°C) [Dhananjaya 2010]
Function in Trimeresurus stejnegeri: physiological function (the phosphodiesterase TS-PDE strongly inhibits ADP-induced platelet aggregation in human plateletrich plasma by hydrolyzing ADP) [Dhananjaya 2010]; the catalytic activity of the enzyme relies on its disulfide bonds and bimetallic cluster [Peng 2013]
Localisation in Trimeresurus stejnegeri: extracellular [Dhananjaya 2010, Peng 2013]
Source tissue in Trimeresurus stejnegeri: venom (commercial preparation) [Dhananjaya 2010]; commercial preparation [Peng 2013]; venom [Peng 2013]
Post-translational modification in Trimeresurus stejnegeri: glycoprotein (the venom phosphodiesterase TS-PDE is a glycoprotein which contains 2.48% carbohydrate) [Dhananjaya 2010]
pH optimum in Trimeresurus stejnegeri: 7.4 (assay at) [Dhananjaya 2010, Peng 2013]
Temperature optimum in Trimeresurus stejnegeri: 37 °C (assay at) [Dhananjaya 2010, Peng 2013]
Purification in Trimeresurus stejnegeri: native enzyme from venom by ion exchange chromatography and gel filtration to homogeneity [Dhananjaya 2010]
Names used in Trimeresurus stejnegeri: TS-PDE [Dhananjaya 2010, Peng 2013]; PDE [Peng 2013]

Protein in Walterinnesia aegyptia: studied in [Al-Saleh 2011]
Natural substrates and products in Walterinnesia aegyptia: the enzyme sequentially removes mononucleotide units from the polynucleotide chain starting from the free 3' hydroxyl end, and can attack DNA, RNA, or any nucleotide chain [Al-Saleh 2011]
Substrates and products in Walterinnesia aegyptia: ATP + H2O -> ? [Al-Saleh 2011]; cAMP + H2O -> ? (very low activity) [Al-Saleh 2011]; thymidine-5'-phosphate 4-nitrophenyl ester + H2O -> ? [Al-Saleh 2011]
Metals and ions in Walterinnesia aegyptia: Mg2+ (required, 13% activation at 15-20 mM) [Al-Saleh 2011]; the enzyme is active in the absence of any divalent ions and the addition of Ca2+ or Mg2+ has no significant effect on the activity of Walterinnesia aegyptia PDE [Al-Saleh 2011]
Inhibitors (-) in Walterinnesia aegyptia: ADP (competitive inhibition) [Al-Saleh 2011]; cysteine (noncompetitive inhibition) [Al-Saleh 2011]; EDTA (strong inhibition, addition of 10 mM Ca2+ restored only 8% of the enzyme activity) [Al-Saleh 2011]; glutathione [Al-Saleh 2011]; o-phenanthroline [Al-Saleh 2011]
Ki in Walterinnesia aegyptia: 0.8 mM for ADP (pH pH 9.0, 37°C) [Al-Saleh 2011]; 6.2 mM for cysteine (pH pH 9.0, 37°C) [Al-Saleh 2011]
IC50 in Walterinnesia aegyptia: 2.6 mM for cysteine (pH pH 9.0, 37°C) [Al-Saleh 2011]; 8.3 mM for ADP (pH pH 9.0, 37°C) [Al-Saleh 2011]
Specific activity in Walterinnesia aegyptia: 3.4 µmol/min/mg (purified native enzyme, pH 9.0, 37°C) [Al-Saleh 2011]
Localisation in Walterinnesia aegyptia: extracellular [Al-Saleh 2011]
Source tissue in Walterinnesia aegyptia: venom [Al-Saleh 2011]
Subunits in Walterinnesia aegyptia: x * 158000, SDS-PAGE [Al-Saleh 2011]
Molecular weight in Walterinnesia aegyptia: 158000 Da (x * 158000, SDS-PAGE) [Al-Saleh 2011]
pH optimum in Walterinnesia aegyptia: 7.5-9 (assay at, dependent on the substrate) [Al-Saleh 2011]
Temperature optimum in Walterinnesia aegyptia: 60 °C [Al-Saleh 2011]
Temperature range in Walterinnesia aegyptia: 20-90 °C (assay range, rapid loss of activity above 65°C) [Al-Saleh 2011]
pI in Walterinnesia aegyptia: 7.48 (isoelectric focusing) [Al-Saleh 2011]
Purification in Walterinnesia aegyptia: native enzyme 3fold from venom by preparative native polyacrylamide gel electrophoresis [Al-Saleh 2011]
Names used in Walterinnesia aegyptia: PDE-I [Al-Saleh 2011]; venom exonuclease I [Al-Saleh 2011]; venom PDE-I [Al-Saleh 2011]; venom phosphodiesterase I [Al-Saleh 2011]

References:
[Pollack 1983] Pollack, S.E.; Uchida, T.; Auld, D.S. Snake venom phosphodiesterase: A zinc metalloenzyme (1983), J. Protein Chem., 2, 1-12.
[Dolapchiev 1980a] Dolapchiev, L.B.; Vassileva, R.A.; Koumanov, K.S. Venom exonuclease. II. Amino acid composition and carbohydrate, metal ion and lipid content in the Crotalus adamanteus venom exonuclease (1980), Biochim. Biophys. Acta, 622, 331-336.
[Dolapchiev 1981] Dolapchiev, L.B.; Vassiliev, L.T. Venom exonuclease. III. Immunochemical characterization and modification by specific antibody (1981), Biochim. Biophys. Acta, 667, 355-360.
[Dolapchiev 1980b] Dolapchiev, L.B. Venom exonuclease-kinetics and specificity towards different nucleotide substrates (1980), Int. J. Biol. Macromol., 2, 7-12.
[Oka 1978] Oka, J.; Ueda, K.; Hayaishi, O. Snake venom phosphodiesterase: simple purification with Blue Sepharose and its application to poly(ADP-ribose) study (1978), Biochem. Biophys. Res. Commun., 80, 841-848.
[Ogilvie 1976] Ogilvie, K.K.; Hruska, F.H. Affect of spleen and snake venom phosphodiesterases on nucleotides containing nucleosides in the syn conformation (1976), Biochem. Biophys. Res. Commun., 68, 375-378.
[Philipps 1975] Philipps, G.R. Purification and characterization of phosphodiesterase from Crotalus venom (1975), Hoppe-Seyler's Z. Physiol. Chem., 356, 1085-1096.
[Eckstein 1974] Eckstein, F.; Frischauf, A.M. Affinity chromatography of phosphodiesterase from snake venom (1974), Methods Enzymol., 34, 605-610.
[Petrovaa 1975] Petrovaa, M.; Philippsen, P.; Zachau, H.G. Partial degradation of transfer RNAs by different preparations of snake venom exonuclease (1975), Biochim. Biophys. Acta, 395, 455-467.
[Stulberg 1974] Stulberg, M.P.; Isham, K.R. The production of limit-oligonucleotide digests from phenylalanine tRNA (Escherichia coli) with snake venom phosphodiesterase (1974), Methods Enzymol., 29E, 477-482.
[Sulkowski 1974] Sulkowski, E.; Laskowski, M.Sr. Venom exonuclease (phosphodiesterase) immobilized on concanavalin-A-sepharose (1974), Biochem. Biophys. Res. Commun., 57, 463-468.
[Sulkowski 1971] Sulkowski, E.; Laskowski, M.Sr. Inactivation of 5'-nucleotidase in commercial preparations of venom exonuclease (phosphodiesterase) (1971), Biochim. Biophys. Acta, 240, 443-447.
[Richards 1969] Richards, G.M.; Laskowski, M.Sr. Negative charge at the 3 terminus of oligonucleotides and resistance to venom exonuclease (1969), Biochemistry, 8, 1786-1795.
[Hadjiolov 1967] Hadjiolov, A.A.; Venkov, P.V.; Dolapchiev, L.B.; Genchiev, D.D. The action of snake venom phosphodiesterase on liver ribosomal ribonucleic acids (1967), Biochim. Biophys. Acta, 142, 111-127.
[Dolapchiev 1974] Dolapchiev, L.B.; Sulkowski, E.; Laskowski, M.Sr. Purification of exonuclease (phosphodiesterase) from the venom of Crotalus adamanteus (1974), Biochem. Biophys. Res. Commun., 61, 273-281.
[Richards 1967] Richards, G.M.; Tutas, D.J.; Wechter, W.J.; Laskowski, M.Sr. Hydrolysis of dinucleoside monophosphates containing arabinose in various internucleotide linkages by exonuclease from the venom of Crotalus adamanteus (1967), Biochemistry, 6, 2908-2914.
[Stoynov 1997] Stoynov, S.S.; Bakalova, A.T.; Dimov, S.I.; Mitkova, A.V.; Dolapchiev, L.B. Single-strand-specific DNase activity is an inherent property of the 140-kDa protein of the snake venom exonuclease (1997), FEBS Lett., 409, 151-154.
[Laskowski 1966] Laskowski, M.Sr.in Exonuclease (phosphodiesterase) and other nucleolytic enzymes from venom (1966), Procedures in Nucleic Acid Research (Cantoni, G. L. ; Davies, D. R. , eds. ), , 154-184.
[Aird 2005] Aird, S.D. Taxonomic distribution and quantitative analysis of free purine and pyrimidine nucleosides in snake venoms (2005), Comp. Biochem. Physiol. B, 140, 109-126.
[Akamatsu 2007] Akamatsu, K. A novel methodology for characterizing strand-break termini and damaged bases in plasmid DNA exposed to ionizing radiation (2007), Anal. Biochem., 362, 229-235.
[Honcharenko 2007] Honcharenko, D.; Barman, J.; Varghese, O.P.; Chattopadhyaya, J. Comparison of the RNase H cleavage kinetics and blood serum stability of the north-conformationally constrained and 2-alkoxy modified oligonucleotides (2007), Biochemistry, 46, 5635-5646.
[Choudhary 2006] Choudhary, M.I.; Fatima, N.; Khan, K.M.; Jalil, S.; Iqbal, S.; Atta-Ur-Rahman, S. New biscoumarin derivatives-cytotoxicity and enzyme inhibitory activities (2006), Bioorg. Med. Chem., 14, 8066-8072.
[Huo 2007] Huo, C.H.; Shen, L.R.; Zhao, Y.Y.; Liang, H. Chemical constituents of plants from the genus Symplocos (2007), Chem. Biodivers., 4, 1-11.
[Hikishima 2006] Hikishima, S.; Minakawa, N.; Kuramoto, K.; Ogata, S.; Matsuda, A. Synthesis and characterization of oligodeoxynucleotides containing naphthyridine:imidazopyridopyrimidine base pairs at their sticky ends. Application as thermally stabilized decoy molecules (2006), Chembiochem, 7, 1970-1975.
[Akai 2006] Akai, T.; Nabeya, Y.; Yahiro, K.; Morinaga, N.; Mitsuhashi, K.; Inoue, M.; Sakamoto, A.; Ochiai, T.; Noda, M. Helicobacter pylori induces mono-(adenosine 5-diphosphate)-ribosylation in human gastric adenocarcinoma (2006), Int. J. Oncol., 29, 965-972.
[Mostafa 2006] Mostafa, M.; Nahar, N.; Mosihuzzaman, M.; Sokeng, S.D.; Fatima, N.; Atta-Ur-Rahman, N.; Choudhary, M.I. Phosphodiesterase-I inhibitor quinovic acid glycosides from Bridelia ndellensis (2006), Nat. Prod. Res., 20, 686-692.
[Watts 2009] Watts, J.K.; Katolik, A.; Viladoms, J.; Damha, M.J. Studies on the hydrolytic stability of 2-fluoroarabinonucleic acid (2F-ANA) (2009), Org. Biomol. Chem., 7, 1904-1910.
[Dhananjaya 2010] Dhananjaya, B.L.; D Souza, C.J. An overview on nucleases (DNase, RNase, and phosphodiesterase) in snake venoms (2010), Biochemistry (Moscow), 75, 1-6.
[Al-Saleh 2011] Al-Saleh, S.S.; Khan, S. Purification and characterization of phosphodiesterase I from Walterinnesia aegyptia venom (2011), Prep. Biochem. Biotechnol., 41, 262-277.
[Peng 2013] Peng, L.; Xu, X.; Guo, M.; Yan, X.; Wang, S.; Gao, S.; Zhu, S. Effects of metal ions and disulfide bonds on the activity of phosphodiesterase from Trimeresurus stejnegeri venom (2013), Metallomics, 5, 920-927.